Candidate Homo sapiens genes, from OCR of the figure and alias matching: CIT, MAL

Caption: Log2 fold change in protein abundance in A the peripheral pathways, B formaldehyde oxidation pathway, and C central carbon metabolism during feeding on each phenolic acid substrate compared to SUC. In B, Only NADH was reported to be produced during formaldehyde and formate oxidation based on previous studies92,93. HcnK hydroxycinnamic acid transporter, VanK vanillate transporter, PcaK 4-hydroxybenzoate/protocatechuate transporter, Fcs feruloyl-CoA synthase, Ech feruloyl-CoA hydratase-lyase, Vdh vanillin dehydrogenase, VanAB vanillate O-demethylase, PobA 4-hydroxybenzoate 3-monooxygenase, PcaH protocatechuate 3,4-dioxygenase beta chain, PcaG protocatechuate 3,4-dioxygenase alpha chain, PcaC 4-carboxymuconolactone decarboxylase, PcaB 3-carboxy-cis,cis-muconate cycloisomerase, PcaD 3-oxoadipate enol-lactonase, PcaIJ 3-oxoadipate CoA-transferase, PcaF betaketoadipyl-CoA thiolase, FrmA formaldehyde dehydrogenase, FdhA formaldehyde dehydrogenase, FmdEFGH formate dehydrogenase, FdhDE formate dehydrogenase, FdoHGI formate dehydrogenase, Gor glutathione reductase, Fbp fructose-1,6-bisphosphatase, Pgi glucose-6-phosphate isomerase, Fba fructose-1,6-bisphosphate aldolase, TktA transketolase, TpiA triosephosphate isomerase, Gap glyceraldehyde-3-phosphate dehydrogenase, Eno enolase, Pgm phosphoglucomutase, Pyk pyruvate kinase, PpsA phosphoenolpyruvate synthase, Ppc phosphoenolpyruvate carboxylase, OACD oxaloacetate decarboxylase, AceEF pyruvate dehydrogenase, PycAB Pyruvate carboxylase, MaeB malic enzyme, GltA citrate synthase, Acn aconitate hydratase, IDH isocitrate dehydrogenase, SucAB oxoglutarate dehydrogenase, SucCD succinyl-CoA ligase, FumC fumarate hydratase, Mqo malate:quinone oxidoreductase, Mdh malate dehydrogenase, AceA isocitrate lyase, GlcB malate synthase. Metabolite abbreviations: G6P glucose-6-phosphate, F6P fructose-6-phosphate, FBP fructose-1,6-bisphosphate, Xu5P xylulose-5-phosphate, GAP glyceraldehyde-3-phosphate, DHAP dihydroxyacetone phosphate, 3PG 3-phosphoglycerate, PEP phosphoenolpyruvate, PYR pyruvate, CIT citrate, ICIT isocitrate, AKG alpha-ketoglutarate, FUM fumarate, MAL malate, OAA oxaloacetate. Only NADH is produced during formaldehyde and formate oxidation based on previous studies92,93. Data of the protein abundances and metabolite levels from four independent biological replicates (n = 4) are provided in SI, Tables S3 and S4. The full dataset of proteomics is provided in Supplementary Data 1
Paper: Quantitative decoding of coupled carbon and energy metabolism in Pseudomonas putida for lignin carbon utilization. Nanqing Zhou, et al. Commun Biol. 2025;8(NA). PMC12397404, F3
Pathway figure: Co-regulation of initial catabolism and selective remodeling nodes in central carbon metabolism
